Category: Cell surface
Organism: Homo sapiens
Source: UniProt location, location

Members (67):
- 2, ADAMTS15, ARSB, B2M, B4GALT1, BACE1, BMPR1A, C1QA, C1QB, C1QC, C1R, C1S, C2, C3, C4A, C4B, CALR, CCR6, CD28, CD38, CD40LG, CD63, CDH2, CEACAM5, CEACAM6, CEACAM8, CFB, CSPG4, CSPG5, EPPIN, FAP, FERMT2, FZD3, FZD6, HMMR, HNRNPU, HSP90AB1, HSPA5, IL15RA, IL2RG, INTU, KRT10, LAMP3, LPAR1, LPAR2, LRPAP1, LRRC32, LYZL6, MPL, PCSK9
- PPFIA2, PPFIA4, PXDN, SCUBE2, SCUBE3, SRPX, SRPX2, STRC, SULF1, SULF2, TGFBR1, THBS1, TLN1, TNS1, TPO, TSPEAR, UNC5C